Pathway figure: Altered sphingolipid and gene transcript levels in ASAH1KD SH-SY5Y cells
Paper: Acid Ceramidase Depletion Impairs Neuronal Survival and Induces Morphological Defects in Neurites Associated with Altered Gene Transcription and Sphingolipid Content. Kalia Kyriakou, et al. Int J Mol Sci. 2020 Mar;21(5):1607. PMC7084529, F11
Candidate Homo sapiens genes, from OCR of the figure and alias matching: SGPP1, ASAH1, CERS1, ASAH2, CERS2, ACER2, CERS5, KDSR, ACER3, CERK, GBA1, SMPD1, SGMS1, SMPD2, DEGS1
Candidate Mus musculus genes, from OCR of the figure and alias matching: Sgpp1, Asah1, Cers1, Asah2, Cers2, Acer2, Cers5, Kdsr, Acer3, Cers6, Cerk, Gba1, Smpd1, Sgms1, Smpd2, Degs1

Caption: Altered sphingolipid and gene transcript levels in ASAH1KD SH-SY5Y cells. Illustration of the three major metabolic pathways of ceramide biosynthesis: the de novo pathway (pink background), the salvage pathway (light blue background) and the sphingomyelin hydrolysis pathway (green background). Green arrows indicate an increase and red arrows indicate a decrease in the intracellular sphingolipid levels. Genes encoding enzymes involved in these pathways are shown in italics, with colors indicating significant up-regulation (green) and down-regulation (red) of corresponding mRNA. ASAH1, lysosomal ceramidase; ASAH2, plasma membrane ceramidase; ACER2, golgi ceramidase; ACER3, endoplasmic reticulum and golgi ceramidase; CERS1, 2, 5, 6, ceramide synthases; DEGS1, dihydroceramide desaturase; CERK, ceramide kinase; SGMS1, sphingomyelin synthase 1; SMPD1, lysosomal sphingomyelin phosphodiesterase 1; SMPD2, neutral sphingomyelin phosphodiesterase 2; GBA1, glucosylceramidase beta 1; SPT1, serine palmitoyltransferase; KDSR, 3-ketodihydrosphingosine reductase; SPHK, sphingosine kinase; SGPP1, sphingosine-1-phosphate phosphatase 1.
